Gripap1: innate immunity interactions
Curated in InnateDB. Organism: Mus musculus.

- Gripap1 interacts with Irf8 (physical association; Gripap1 dna). chromatin immunoprecipitation array, macrophage, ascites, PMID 21731497